# 5-hydroxydodecatetraenal polyketide synthase CpkC
KEGG ortholog K23367
Symbol: cpkC
EC: 2.3.1.281

## Reactions catalysed
  6 Malonyl-CoA + 5 NADPH + NADH + 6 H+ <=> (2E,5S,6E,8E,10E)-5-Hydroxydodeca-2,6,8,10-tetraenal + 6 CoA + 5 NADP+ + NAD+ + 6 CO2 + 4 H2O (R12337)

## Functional classification
  KEGG Orthology (KO) > Brite Hierarchies > Protein families: metabolism > Polyketide biosynthesis proteins
  Enzymes > 2. Transferases > 2.3  Acyltransferases > 2.3.1  Transferring groups other than aminoacyl groups > 2.3.1.281  5-hydroxydodecatetraenal polyketide synthase
  Polyketide biosynthesis proteins > Polyketide synthase (PKS) > Modular type I PKS > cis-AT PKS > Coelimycin PKS

## Cross-references
  COG: COG3321

## References
  Pawlik K et al. A cryptic type I polyketide synthase (cpk) gene cluster in Streptomyces coelicolor A3(2). Arch Microbiol 187:87-99 (2007) doi:10.1007/s00203-006-0176-7
